ADP-L-glycero-beta-D-manno-heptose biosynthesis in Pseudomonas aeruginosa (strain LESB58)

Class: Nucleotide-sugar biosynthesis

Sub-pathway: ADP-L-glycero-beta-D-manno-heptose from D-glycero-beta-D-manno-heptose 7-phosphate
Step 1 of 4: Bifunctional protein HldE, gene hldE (PLES_53851), UniProt B7V388, EC 2.7.1.167, 2.7.7.70
  D-glycero-beta-D-manno-heptose 7-phosphate + ATP = D-glycero-beta-D-manno-heptose 1,7-bisphosphate + ADP + H(+) [RHEA:27473]
  D-glycero-beta-D-manno-heptose 1-phosphate + ATP + H(+) = ADP-D-glycero-beta-D-manno-heptose + diphosphate [RHEA:27465]
  Evidence for the pathway: by sequence model
Step 3 of 4: Bifunctional protein HldE, gene hldE (PLES_53851), UniProt B7V388, EC 2.7.1.167, 2.7.7.70
  D-glycero-beta-D-manno-heptose 7-phosphate + ATP = D-glycero-beta-D-manno-heptose 1,7-bisphosphate + ADP + H(+) [RHEA:27473]
  D-glycero-beta-D-manno-heptose 1-phosphate + ATP + H(+) = ADP-D-glycero-beta-D-manno-heptose + diphosphate [RHEA:27465]
  Function: Catalyzes the phosphorylation of D-glycero-D-manno-heptose 7-phosphate at the C-1 position to selectively form D-glycero-beta-D-manno-heptose-1,7-bisphosphate.
  Function: Catalyzes the ADP transfer from ATP to D-glycero-beta-D-manno-heptose 1-phosphate, yielding ADP-D-glycero-beta-D-manno-heptose.
  Evidence for the pathway: by sequence model
